References for The Meckel Syndrome Protein (Meckelin) Family (TC 9.B.77)

Dawe, H.R., U.M. Smith, A.R. Cullinane, D. Gerrelli, P. Cox, J.L. Badano, S. Blair-Reid, N. Sriram, N. Katsanis, T. Attie-Bitach, S.C. Afford, A.J. Copp, D.A. Kelly, K. Gull, and C.A. Johnson. (2007). The Meckel-Gruber Syndrome proteins MKS1 and meckelin interact and are required for primary cilium formation. Hum Mol Genet 16: 173-186.
Smith U.M., M. Consugar, L.J. Tee, B.M. McKee, E.N. Maina, S. Whelan, N.V. Morgan, E. Goranson, P. Gissen, S. Lilliquist, I.A. Aligianis, C.J. Ward, S. Pasha, R. Punyashthiti, S. Malik Sharif, P.A. Batman, C.P. Bennett, C.G. Woods, C. McKeown, M. Bucourt, C.A. Miller, P. Cox, L. Algazali,R.C. Trembath, V.E. Torres, T. Attie-Bitach, D.A. Kelly, E.R. Maher, V.H. Gattone 2nd, P.C. Harris, C.A. Johnson. (2006). The transmembrane protein meckelin (MKS3) is mutated in Meckel-Gruber syndrome and the wpk rat. Nat. Genet. 38: 191-196.
Tkemaladze, T., G. Melikishvili, V. Kherkheulidze, A. Melikishvili, and T. Davitaia. (2017). EXPANDED PHENOTYPE OF TMEM67 GENE MUTATION (CASE REPORT). Georgian Med News 100-103.